# Clorexolone (JAN/USAN/INN)
KEGG drug D01436

Properties:
Formula: C14H17ClN2O3S
Exact mass: 328.0648
Mol weight: 328.81

Efficacy:
Diuretic

Interactions:
Drug interaction

Class:
Cardiovascular agent
DG03231  Antihypertensive
DG02992  Thiazide related diuretic
DG01690  Sulfonamide diuretic
DG02992  Thiazide related diuretic

Classification:
Anatomical Therapeutic Chemical (ATC) classification > C CARDIOVASCULAR SYSTEM > C03 DIURETICS > C03B LOW-CEILING DIURETICS, EXCL. THIAZIDES > C03BA Sulfonamides, plain > C03BA12 Clorexolone
Drug groups > Cardiovascular agent > DG03231  Antihypertensive > DG02992  Thiazide related diuretic
Drug groups > Cardiovascular agent > DG01690  Sulfonamide diuretic > DG02992  Thiazide related diuretic

Comment:
Sulfonamide derivative
ATC code: C03BA12

Cross-references:
CAS: 2127-01-7
PubChem: 7848499
LigandBox: D01436
NIKKAJI: J3.701J
